A Mathematical Model on Germinal Center Kinetics and Termination (CellML model, repository ModelEngineering/ExplorerSB)

Publication: PMID 10452981

This model runs in COR and OpenCell with no errors. The units have been checked and they are consistent. The CellML model can replicate the shapes of the graphs of all of the figures in the paper but the scale does not always match those in the paper.
ABSTRACT: We devise a mathematical model to study germinal center (GC) kinetics. Earlier models for GC kinetics are extended by explicitly modeling 1) the cell division history of centroblasts, 2) the Ag uptake by centrocytes, and 3) T cell dynamics. Allowing for T cell kinetics and T-B cell interactions, we study the role of GC T cells in GC kinetics, GC termination, and B cell selection. We find that GC T cells play a major role in GC formation, but that the maintenance of established GC reactions requires very few T cells only. The results therefore suggest that the termination of a GC reaction is largely caused by lack of Ag on the follicular dendritic cells and is hardly influenced by Th cells. Ag consumption by centrocytes is the major factor determining the decay rate of the antigenic stimulus during a GC reaction. Investigating the effect of the Ag dose on GC kinetics, we find that both the total size of the GC and its duration are hardly influenced by the initial amount of Ag. In the model this is due to a buffering effect by competition for limited T cell help and/or competition between proliferating centroblasts.
The original paper reference is cited below:
A Mathematical Model on Germinal Center Kinetics and Termination, Can Kesmir and Rob J. De Boer, 1999, The Journal of Immunology, 163, 2463-2469. PubMed ID: 10452981

Component B0
  values: B0 = 3 cells per GC
  d(B0)/dtime = pr * mu * CT_star - (rho * B0 + delta_B * B0)
Component B1
  values: B1 = 0 cells per GC
  d(B1)/dtime = rho * (1 + alpha_B) * B0 - (rho * B1 + delta_B * B1)
Component B2
  values: B2 = 0 cells per GC
  d(B2)/dtime = rho * (1 + alpha_B) * B1 - (rho * B2 + delta_B * B2)
Component B3
  values: B3 = 0 cells per GC
  d(B3)/dtime = rho * (1 + alpha_B) * B2 - (rho * B3 + delta_B * B3)
Component B4
  values: B4 = 0 cells per GC
  d(B4)/dtime = rho * (1 + alpha_B) * B3 - (rho * B4 + delta_B * B4)
Component B5
  values: B5 = 0 cells per GC
  d(B5)/dtime = rho * (1 + alpha_B) * B4 - (rho * B5 + delta_B * B5)
Component B6
  values: B6 = 0 cells per GC
  d(B6)/dtime = rho * (1 + alpha_B) * B5 - (rho * B6 + delta_B * B6)
Component B7
  values: B7 = 0 cells per GC
  d(B7)/dtime = rho * (1 + alpha_B) * B6 - (rho * B7 + delta_B * B7)
Component B8
  values: B8 = 0 cells per GC
  d(B8)/dtime = rho * (1 + alpha_B) * B7 - (rho * B8 + delta_B * B8)
Component B9
  values: B9 = 0 cells per GC
  d(B9)/dtime = rho * (1 + alpha_B) * B8 - (rho * B9 + delta_B * B9)
Component B10
  values: B10 = 0 cells per GC
  d(B10)/dtime = rho * (1 + alpha_B) * B9 - (rho * B10 + delta_B * B10)
Component centroblasts_sum
  B_sum = B1 + B1 + B3 + B4 + B5 + B6 + B6 + B7 + B8 + B9 + B10
Component C
  values: C = 0 cells per GC, d = 2 first order rate constant
  d(C)/dtime = d * rho * B10 * 1 - mu * C
Component C_star
  values: C_star = 0 cells per GC
  d(C_star)/dtime = mu * CA - mu * C_star
Component centrocytes_sum
  C_starsum = C + C_star
Component M
  values: M = 0 cells per GC
  d(M)/dtime = (1 - pr) * mu * CT_star
Component A
  values: A = 500 cells per GC, z = 0.02 first order rate constant, u = 0.15
  d(A)/dtime = (-z) * A - u * CA * 1
  log_A = log10(A / 1)
Component T
  values: T = 0 cells per GC, p = 2 first order rate constant, sigma = 5 first order rate constant, delta_T = 0.8 first order rate constant
  d(T)/dtime = sigma * 1 + p * alpha_T * CT_star - delta_T * T
Component CA
  values: SA = 500
  CA = C * A / (SA * 1 + A)
Component CT_star
  values: ST = 50
  CT_star = C_star * T / (ST * 1 + C_star)
Component alpha_B
  values: KB = 10000
  alpha_B = KB / (KB + B_sum / 1)
Component alpha_T
  values: KT = 100
  alpha_T = KT / (KT + T / 1)
Component total
  total = B_sum + C_starsum
  log_total = log10(total / 1 + 1e-12)
Component kinetic_parameters
  values: rho = 4 first order rate constant, mu = 3 first order rate constant, delta_B = 0.8 first order rate constant, pr = 0.15